A biochemical reaction

Equation:
3'-Phosphoadenylyl sulfate + H2O <=> Adenylyl sulfate + Orthophosphate

Compounds:
* H2O (C00001, H2O)
* Orthophosphate (C00009, H3PO4)
* 3'-Phosphoadenylyl sulfate (C00053, C10H15N5O13P2S)
* Adenylyl sulfate (C00224, C10H14N5O10PS)

Substrate-product pairs:
* 3'-Phosphoadenylyl sulfate / Adenylyl sulfate (RC00078)

Pathways:
* Sulfur metabolism (map00920)
* Metabolic pathways (map01100)
* Microbial metabolism in diverse environments (map01120)

Name of this reaction: 3'-phospho-5'-adenylyl sulfate 3'-phosphohydrolase
KEGG reaction R00508

Enzymes:
* 3'(2'),5'-bisphosphate nucleotidase (EC 3.1.3.7)

Orthologs:
* 3'(2'), 5'-bisphosphate nucleotidase (cysQ, MET22, K01082): human BPNT1; budding yeast MET22; Arabidopsis AT4G05090, HL; E. coli cysQ
* bifunctional oligoribonuclease and PAP phosphatase NrnA (nrnA, K06881)
* 3'(2'), 5'-bisphosphate nucleotidase / inositol polyphosphate 1-phosphatase (SAL, K15422): Arabidopsis AT5G09290, SAL1, AT5G63990, SAL2
* Golgi-resident PAP phosphatase (IMPAD1, IMPA3, K15759): human BPNT2

Cross-references:
* RHEA: 77642
